Bibenzyls
Rattus norvegicus, Comparative Toxicogenomics Database, MeSH D001632

Interactions in context:
- 1,3-dihydro-1-(1-((4-(6-phenyl-1H-imidazo(4,5-g)quinoxalin-7-yl)phenyl)methyl)-4-piperidinyl)-2H-benzimidazol-2-one inhibits the reaction [Bibenzyls inhibits the reaction [Rotenone results in decreased phosphorylation of AKT1 protein]] (PMID 28245986)
- Bibenzyls inhibits the reaction [Rotenone results in decreased phosphorylation of AKT1 protein] (PMID 28245986)
- PARK7 protein affects the reaction [Bibenzyls inhibits the reaction [Rotenone results in decreased phosphorylation of AKT1 protein]] (PMID 28245986)
- Bibenzyls inhibits the reaction [Rotenone results in increased expression of BAX protein] (PMID 27180985)
- Bibenzyls inhibits the reaction [Rotenone results in decreased expression of BCL2 protein] (PMID 27180985)
- Bibenzyls inhibits the reaction [Rotenone results in increased cleavage of CASP3 protein] (PMID 27180985)
- 1,3-dihydro-1-(1-((4-(6-phenyl-1H-imidazo(4,5-g)quinoxalin-7-yl)phenyl)methyl)-4-piperidinyl)-2H-benzimidazol-2-one inhibits the reaction [Bibenzyls inhibits the reaction [Rotenone results in decreased phosphorylation of GSK3B protein]] (PMID 28245986)
- Bibenzyls inhibits the reaction [Rotenone results in decreased phosphorylation of GSK3B protein] (PMID 28245986)
- PARK7 protein affects the reaction [Bibenzyls inhibits the reaction [Rotenone results in decreased phosphorylation of GSK3B protein]] (PMID 28245986)
- [Bibenzyls co-treated with Rotenone] results in increased expression of HMOX1 mRNA (PMID 27180985)
- [Bibenzyls co-treated with Rotenone] results in increased expression of HMOX1 protein (PMID 27180985)
- [Rotenone co-treated with Bibenzyls] results in increased expression of HMOX1 protein (PMID 28245986)
- 1,3-dihydro-1-(1-((4-(6-phenyl-1H-imidazo(4,5-g)quinoxalin-7-yl)phenyl)methyl)-4-piperidinyl)-2H-benzimidazol-2-one affects the reaction [[Rotenone co-treated with Bibenzyls] affects the localization of NFE2L2 protein] (PMID 28245986)
- [Bibenzyls co-treated with Rotenone] affects the localization of NFE2L2 protein (PMID 27180985)
- PARK7 protein affects the reaction [[Rotenone co-treated with Bibenzyls] affects the localization of NFE2L2 protein] (PMID 28245986)
- [Rotenone co-treated with Bibenzyls] affects the localization of and results in increased expression of NFE2L2 protein (PMID 28245986)
- [Bibenzyls co-treated with Rotenone] results in increased expression of NQO1 mRNA (PMID 27180985)
- [Bibenzyls co-treated with Rotenone] results in increased expression of NQO1 protein (PMID 27180985)
- Bibenzyls inhibits the reaction [Rotenone results in decreased expression of PARK7 protein] (PMID 28245986)

Effects on cell and tissue processes:
- Bibenzyls inhibits the reaction [Rotenone results in increased apoptotic process], in PC12 Cells (PMID 27180985)
- NFE2L2 protein affects the reaction [Bibenzyls inhibits the reaction [Rotenone results in increased apoptotic process]], in PC12 Cells (PMID 27180985)
- Bibenzyls inhibits the reaction [Rotenone results in decreased cell population proliferation], in PC12 Cells (PMID 28245986)
- Bibenzyls inhibits the reaction [Rotenone results in increased cellular response to DNA damage stimulus], in PC12 Cells (PMID 28245986)
- Bibenzyls inhibits the reaction [Rotenone results in decreased glutathione biosynthetic process], in PC12 Cells (PMID 28245986)
- Bibenzyls inhibits the reaction [Rotenone results in increased lipid catabolic process], in PC12 Cells (PMID 28245986)
- Bibenzyls inhibits the reaction [Rotenone results in decreased membrane organization], in PC12 Cells (PMID 28245986)
- Bibenzyls inhibits the reaction [Rotenone results in increased reactive oxygen species biosynthetic process], in PC12 Cells (PMID 27180985, 28245986)
- Bibenzyls inhibits the reaction [Rotenone affects regulation of mitochondrial membrane potential], in PC12 Cells (PMID 27180985)
